A compound

Properties
* Formula: C9H10O2
* Exact mass: 150.0681
* Mol weight: 150.17

Reactions
* all-trans-10'-Apo-beta-carotenal + Oxygen <=> 13-Apo-beta-carotenone + this compound (R10560, EC 1.13.11.70)

The compound described above: (2E,4E,6E)-4-Methylocta-2,4,6-trienedial
KEGG compound C20697

Cross-references
* PubChem: 172232417
